L-2-aminopropan-1-ol (cpd25658) in ModelSEED biochemistry

formula C3H10NO, charge 1, mass 75.0; SMILES C[C@H]([NH3+])CO; InChIKey BKMMTJMQCTUHRP-VKHMYHEASA-O

Synonyms: (2S)-1-hydroxypropan-2-aminium; L-alaninol; S-(+)-2-amino-1-propanol

MetaCyc CPD-9374; ChEBI 85422

Formed in:
- H2O + GALO <=> L-Glutamate + L-2-aminopropan-1-ol (rxn25249)
Consumed in:
- L-2-aminopropan-1-ol + NAD-P-OR-NOP <=> H+ + L-2-aminopropionaldehyde + NADH-P-OR-NOP (rxn25250)
- L-2-aminopropan-1-ol => NH3 + Propanal (rxn25253)
- NADP + L-2-aminopropan-1-ol <=> NADPH + H+ + L-2-aminopropionaldehyde (rxn37380)
- NAD + L-2-aminopropan-1-ol <=> NADH + H+ + L-2-aminopropionaldehyde (rxn37381)